Pathway: D-alanine biosynthesis
Organism: Treponema denticola (strain ATCC 35405 / DSM 14222 / CIP 103919 / JCM 8153 / KCTC 15104)

Class: Amino-acid biosynthesis

Sub-pathway: D-alanine from L-alanine
Step 1 of 1: Alanine racemase, gene alr (TDE_1095), UniProt Q73NQ7, EC 5.1.1.1
  L-alanine = D-alanine [RHEA:20249]
  Cofactors: pyridoxal 5'-phosphate
  Evidence for the pathway: by sequence model
